(Gal)1 (GalNAc)2 (GlcNAc)2 (LFuc)1
KEGG glycan G06380

[Properties]
Mass: 1139.1
Composition: (Gal)1 (GalNAc)2 (GlcNAc)2 (LFuc)1

[Cross-references]
CCSD
GlyTouCan: G85039TI
JCGGDB: JCGG-STR012423
